N(7)-methylguanine-tRNA biosynthesis in Mycoplasmoides pneumoniae (strain ATCC 29342 / M129 / Subtype 1) (Mycoplasma pneumoniae)

Class: tRNA modification

Member: tRNA (guanine-N(7)-)-methyltransferase, gene trmB (MPN_522), UniProt P75256, EC 2.1.1.33
  guanosine(46) in tRNA + S-adenosyl-L-methionine = N(7)-methylguanosine(46) in tRNA + S-adenosyl-L-homocysteine [RHEA:42708]
  Function: Catalyzes the formation of N(7)-methylguanine at position 46 (m7G46) in tRNA.
  Evidence for the pathway: by sequence model
